# TFIIA-TRF2 complex

Organism: Homo sapiens

## Subunits
Transcription initiation factor IIA subunit 1 (GTF2A1, UniProt P52655). TFIIA is a component of the transcription machinery of RNA polymerase II and plays an important role in transcriptional activation. TFIIA in a complex with TBP mediates transcriptional activity.
Transcription initiation factor IIA subunit 2 (GTF2A2, UniProt P52657). TFIIA is a component of the transcription machinery of RNA polymerase II and plays an important role in transcriptional activation. TFIIA in a complex with TBP mediates transcriptional activity.
Telomeric repeat-binding factor 2 (TERF2, UniProt Q15554). Binds the telomeric double-stranded 5'-TTAGGG-3' repeat and plays a central role in telomere maintenance and protection against end-to-end fusion of chromosomes. In addition to its telomeric DNA-binding role, required to recruit a number of factors and enzymes required for telomere protection, including the shelterin complex, TERF2IP/RAP1 and DCLRE1B/Apollo. Component of the shelterin complex (telosome) that is involved in the regulation of telomere length and protection. Shelterin associates with arrays of double-stranded 5'-TTAGGG-3' repeats added by telomerase and protects chromosome ends; without its protective activity, telomeres are no longer hidden from the DNA damage surveillance and chromosome ends are inappropriately processed by DNA repair pathways. Together with DCLRE1B/Apollo, plays a key role in telomeric loop (T loop) formation by generating 3' single-stranded overhang at the leading end telomeres: T loops have been proposed to protect chromosome ends from degradation and repair. Required both to recruit DCLRE1B/Apollo to telomeres and activate the exonuclease activity of DCLRE1B/Apollo. Preferentially binds to positive supercoiled DNA. Together with DCLRE1B/Apollo, required to control the amount of DNA topoisomerase (TOP1, TOP2A and TOP2B) needed for telomere replication during fork passage and prevent aberrant telomere topology. Recruits TERF2IP/RAP1 to telomeres, thereby participating in to repressing homology-directed repair (HDR), which can affect telomere length.